Pathway figure: Using Answer Set Programming to Integrate RNA Expression with Signalling Pathway Information to Infer How Mutations Affect Ageing
Paper: Using Answer Set Programming to Integrate RNA Expression with Signalling Pathway Information to Infer How Mutations Affect Ageing. Irene Papatheodorou, et al. PLoS One. 2012;7(12):e50881. PMC3519537, F2

Caption: Down-regulated genes appear in blue, whereas up-regulated genes appear in red. Circled nodes represent the genetically manipulated components. Image (A) corresponds to the experiment that mutated chico, (B) to Lnk, (C) to InR and (D) to foxo.
